A glycan

[Properties]
- Mass: 568.4
- Composition: (Gal)1 (Glc)1 (LRha)1 (P)1

The glycan described above: (Gal)1 (Glc)1 (LRha)1 (P)1
KEGG glycan G08375

[Cross-references]
- CCSD
- GlyTouCan: G95930PW
- JCGGDB: JCGG-STR025022
